Beta cells
Organism: Homo sapiens
Source: PanglaoDB, cell type

Members (54):
ADCYAP1, BMP5, CASR, CD40, DLK1, EDARADD, EFNA5, ERO1B, EZH1, FFAR2, FXYD2, G6PC2, GCGR, GJD2, HAMP, HOPX, IAPP, IGF2, INS, ISL1, JPH3, LMX1A, MAFA, MAFB, MEG3, NEUROD1, NKX2-2, NKX6-1, NKX6-2, NPTX2, NPY, NTRK1, P01325, P01326, PAX4, PAX6, PCSK1, PCSK2, PDX1, PFKFB2, PIR, RGS16, RIMS1, SCGB2A1, SCGN, SH3GL2, SIX2, SIX3, SLC2A2, SLC30A8
SMAD9, STXBP5, SYT13, TGFBR3